Source: MetaCyc pathway diagram

Processes:
1. ADP-α-D-glucose + D-glycerate => 2-O-(α-D-glucopyranosyl)-D-glycerate + H+ + ADP
   catalysed by: Ggs; Ggs (inhibited by Zn2+)
2. GDP-α-D-mannose + 2-O-(α-D-glucopyranosyl)-D-glycerate <=> H+ + 2-[2-O-(α-D-mannopyranosyl)-(1→2)-α-D-glucopyranosyl]-D-glycerate + GDP
   catalysed by: MggS

The pathway described above is: mannosylglucosylglycerate biosynthesis II

Identifier: PWY-6687
